# chlorophyll a/b binding light-harvesting protein PcbH
KEGG ortholog K08925
Symbol: pcbH
